Untangling the Role of TREM2 in Conjugation with Microglia in Neuronal Dysfunction: A Hypothesis on a Novel Pathway in the Pathophysiology of Alzheimer’s Disease
Untangling the Role of TREM2 in Conjugation with Microglia in Neuronal Dysfunction: A Hypothesis on a Novel Pathway in the Pathophysiology of Alzheimer’s Disease. SK Chand Basha, et al. J Alzheimers Dis. 2023;94(Suppl 1):S319-S333. PMC10473115, F1

Structure of TREM2–DAP adaptor complex: The figure explains the composition of TREM2 in Plasma membrane and its complex formation with DAP 10 and 12 complex. TREM2, Triggering receptor expressed on myeloid cells 2; DAP 12 and 10, DNAX activation proteins 12 and 10; ITAM, Immunoreceptor tyrosine based activation motif; YINM, tyrosine-isoleucine-asparagine-methionine; SYK, Spleen tyrosine kinase; PI3K, Phosphatidyl inositol 3-kinase; sTREM2, Soluble TREM2; ADAM 10 and 17, α-secretase-disintegrin and metalloproteinase domain containing proteins 10 and 17.

Possible Homo sapiens genes, matched automatically to the figure's text: TREM2, DAP, SYK
